RHEA:24464: 2-dehydro-3-deoxy-6-phosphogalactonate aldolase

Enzyme classification: EC 4.1.2.21, 2-dehydro-3-deoxy-6-phosphogalactonate aldolase; EC 4.1.2.55, 2-dehydro-3-deoxy-phosphogluconate/2-dehydro-3-deoxy-6-phosphogalactonate aldolase
Equation: 2-dehydro-3-deoxy-6-phospho-D-galactonate = D-glyceraldehyde 3-phosphate + pyruvate
Left side:
- 2-dehydro-3-deoxy-6-phospho-D-galactonate [6-phosphonato-2-dehydro-3-deoxy-D-galactate(3−)]: CHEBI:58298; formula C6H8O9P, charge -3; SMILES O=C([O-])C(=O)C[C@@H](O)[C@H](O)COP(=O)([O-])[O-]
Right side:
- D-glyceraldehyde 3-phosphate [D-glyceraldehyde 3-phosphate(2−)]: CHEBI:59776; formula C3H5O6P, charge -2; SMILES O=C[C@H](O)COP(=O)([O-])[O-]
- pyruvate: CHEBI:15361; formula C3H3O3, charge -1; SMILES CC(=O)C(=O)[O-]
Reaction SMILES (left to right): O=C([O-])C(=O)C[C@@H](O)[C@H](O)COP(=O)([O-])[O-]>>[H]C(=O)[C@H](O)COP(=O)([O-])[O-].CC(=O)C(=O)[O-]
Status: approved, chemically balanced.
Gene Ontology function: GO:0008674 2-dehydro-3-deoxy-6-phosphogalactonate aldolase activity
Cross-references: EcoCyc DEHYDDEOXPHOSGALACT-ALDOL-RXN; MetaCyc DEHYDDEOXPHOSGALACT-ALDOL-RXN; KEGG R01064

Enzymes curated in Swiss-Prot (7 proteins, 7 organisms):
- Escherichia coli (strain K12): dgoA, 2-dehydro-3-deoxy-6-phosphogalactonate aldolase (Q6BF16; experimental; PMID:17981470)
- Picrophilus torridus (strain ATCC 700027 / DSM 9790 / JCM 10055 / NBRC 100828 / KAW 2/3): PTO1279, 2-dehydro-3-deoxy-D-gluconate/2-dehydro-3-deoxy-phosphogluconate aldolase (Q6KZI8; experimental; PMID:20023024)
- Saccharolobus solfataricus (Sulfolobus solfataricus): 2-dehydro-3-deoxy-phosphogluconate/2-dehydro-3-deoxy-6-phosphogalactonate aldolase (O54288; experimental; PMID:10527934, PMID:12824170)
- Saccharolobus solfataricus (strain ATCC 35092 / DSM 1617 / JCM 11322 / P2) (Sulfolobus solfataricus): eda, 2-dehydro-3-deoxy-phosphogluconate/2-dehydro-3-deoxy-6-phosphogalactonate aldolase (Q97U28; experimental; PMID:15869466)
- Sulfolobus acidocaldarius (strain ATCC 33909 / DSM 639 / JCM 8929 / NBRC 15157 / NCIMB 11770): Saci_0225, 2-dehydro-3-deoxy-phosphogluconate/2-dehydro-3-deoxy-6-phosphogalactonate aldolase (Q4JC35; experimental; PMID:17176250)
- Sulfurisphaera tokodaii (strain DSM 16993 / JCM 10545 / NBRC 100140 / 7) (Sulfolobus tokodaii): kdgA, 2-dehydro-3-deoxy-phosphogluconate/2-dehydro-3-deoxy-6-phosphogalactonate aldolase (F9VPG1; experimental; PMID:17176250)
- Rhizobium meliloti (strain 1021) (Ensifer meliloti) (Sinorhizobium meliloti): dgoA, Probable 2-dehydro-3-deoxy-6-phosphogalactonate aldolase (Q92RN8; by similarity)

Literature: PMID:17981470
